Curated chemical-gene interactions, Comparative Toxicogenomics Database (part 1 of 2)
Organism: organism not stated

The compound results in increased expression of mRNA:
- APEX1 (PMID 17938202)
- JUN (PMID 7796393)
- NOS3 (PMID 12162424)
- SOD1 (PMID 10446154)
- TARDBP (PMID 30320895)

The compound results in increased expression of protein:
- BAX, BECN1, HDAC6, TARDBP (PMID 30320895)
- CDKN1A (PMID 18608517)

The compound results in increased activity of protein:
- CASP3 (PMID 30320895)
- RALA (PMID 15538382)
- TRPM2 (PMID 18204483)

The compound results in decreased expression of protein:
- BCL2, SQSTM1 (PMID 30320895)

The compound results in decreased activity of protein:
- CAT, GSR (PMID 17659841)

The compound results in decreased expression of mRNA:
- FOXA2 (PMID 23391216)

The compound results in increased methylation of promoter:
- FOXA2 (PMID 23391216)

The compound affects the expression of:
- MMP9 (PMID 18930813)

The compound results in increased expression of:
- MMP9 (PMID 24894401)

The compound results in increased oxidation of protein:
- PTH (PMID 19455640)

The compound results in decreased expression of:
- SIRT1 (PMID 24894401)

Interactions in context:
- the compound inhibits the reaction [BDNF protein results in increased phosphorylation of AKT1 protein] (PMID 21179406)
- [the compound co-treated with Calcimycin co-treated with Arachidonic Acid] results in increased activity of ALOX5 protein (PMID 11698504)
- SB 203580 inhibits the reaction [[the compound co-treated with Calcimycin co-treated with Arachidonic Acid] results in increased activity of ALOX5 protein] (PMID 11698504)
- [APP protein binds to Copper] which results in increased abundance of the compound (PMID 17277887)
- [APP protein modified form binds to Copper] which results in increased chemical synthesis of the compound (PMID 12192006)
- [[APP protein modified form binds to Copper] which results in increased chemical synthesis of the compound] which affects the susceptibility to APP protein (PMID 12192006)
- [[[APP protein modified form binds to Copper] which results in increased reduction of Copper] which results in increased metabolism of Oxygen] which results in increased chemical synthesis of the compound (PMID 12192006)
- [APP protein modified form binds to Heme] promotes the reaction [[Nitrites co-treated with the compound] results in increased metabolism of APP protein modified form] (PMID 25387246)
- [APP protein modified form binds to Heme] results in increased susceptibility to [Nitrites co-treated with the compound] (PMID 25387246)
- [APP protein modified form co-treated with Copper] results in increased chemical synthesis of the compound (PMID 15635660)
- Ascorbic Acid affects the reaction [[APP protein modified form binds to Copper] which results in increased chemical synthesis of the compound] (PMID 12192006)
- [CDTA results in decreased abundance of Copper] inhibits the reaction [[APP protein modified form binds to Copper] which results in increased chemical synthesis of the compound] (PMID 12192006)
- Cholesterol affects the reaction [[APP protein modified form binds to Copper] which results in increased chemical synthesis of the compound] (PMID 12192006)
- [[Copper binds to APP protein modified form] which co-treated with Oxygen] results in increased abundance of the compound (PMID 20302320)
- [[Copper binds to APP protein modified form] which results in increased reduction of Oxygen] which results in increased chemical synthesis of the compound (PMID 17636872)
- [cupric chloride co-treated with the compound] promotes the reaction [APP protein modified form binds to APP protein modified form] (PMID 15635660)
- [cupric chloride co-treated with the compound] results in increased oxidation of APP protein modified form (PMID 15635660)
- [cuprous chloride co-treated with the compound] promotes the reaction [APP protein modified form binds to APP protein modified form] (PMID 15635660)
- [cuprous chloride co-treated with the compound] results in increased oxidation of APP protein modified form (PMID 15635660)
- Ditiocarb inhibits the reaction [[APP protein modified form binds to Copper] which results in increased chemical synthesis of the compound] (PMID 12192006)
- Levodopa affects the reaction [[APP protein modified form binds to Copper] which results in increased chemical synthesis of the compound] (PMID 12192006)
- Methionine affects the reaction [[cupric chloride co-treated with the compound] results in increased oxidation of APP protein modified form] (PMID 15635660)
- Methionine affects the reaction [[cuprous chloride co-treated with the compound] results in increased oxidation of APP protein modified form] (PMID 15635660)
- Methionine promotes the reaction [[cupric chloride co-treated with the compound] promotes the reaction [APP protein modified form binds to APP protein modified form]] (PMID 15635660)
- [Nitrites co-treated with the compound] results in increased metabolism of APP protein modified form (PMID 25387246)
- [Pentetic Acid results in decreased abundance of Copper] inhibits the reaction [[APP protein modified form binds to Copper] which results in increased chemical synthesis of the compound] (PMID 12192006)
- Zinc inhibits the reaction [[APP protein modified form binds to Copper] which results in increased chemical synthesis of the compound] (PMID 12192006)
- the compound results in increased phosphorylation of and results in increased activity of ATM protein (PMID 18608517)
- the compound promotes the reaction [BAX protein binds to BAX protein] (PMID 15972297)
- KRAS protein mutant form inhibits the reaction [the compound results in increased expression of BAX protein] (PMID 22269385)
- TARDBP affects the reaction [the compound results in increased expression of BAX protein] (PMID 30320895)
- TARDBP affects the reaction [the compound results in decreased expression of BCL2 protein] (PMID 30320895)
- [the compound co-treated with BDNF protein] results in increased expression of CHAT protein (PMID 22381256)
- [the compound co-treated with BDNF protein] results in increased expression of SLC5A7 protein (PMID 22381256)
- the compound inhibits the reaction [BDNF protein results in increased phosphorylation of MAPK1 protein] (PMID 21179406)
- the compound inhibits the reaction [BDNF protein results in increased phosphorylation of MAPK3 protein] (PMID 21179406)
- the compound inhibits the reaction [BDNF protein results in increased phosphorylation of SRC protein] (PMID 21179406)
- staurosporine aglycone inhibits the reaction [[the compound co-treated with BDNF protein] results in increased expression of CHAT protein] (PMID 22381256)
- staurosporine aglycone inhibits the reaction [[the compound co-treated with BDNF protein] results in increased expression of SLC5A7 protein] (PMID 22381256)
- TARDBP affects the reaction [the compound results in increased expression of BECN1 protein] (PMID 30320895)
- CAT protein inhibits the reaction [[SOD2 protein results in increased chemical synthesis of the compound] inhibits the reaction [[TNF protein co-treated with Cycloheximide] results in increased cleavage of and results in increased activity of CASP3 protein]] (PMID 16910777)
- KRAS protein mutant form inhibits the reaction [the compound results in increased cleavage of and results in increased activity of CASP3 protein] (PMID 22269385)
- [SOD2 protein results in increased chemical synthesis of the compound] inhibits the reaction [[TNF protein co-treated with Cycloheximide] results in increased cleavage of and results in increased activity of CASP3 protein] (PMID 16910777)
- TARDBP affects the reaction [the compound results in increased activity of CASP3 protein] (PMID 30320895)
- CAT protein affects the metabolism of the compound (PMID 22040890)
- CAT protein affects the susceptibility to the compound (PMID 10792963)
- CAT protein inhibits the reaction [Cadmium Chloride results in increased abundance of the compound] (PMID 21984483)
- CAT protein inhibits the reaction [SOD2 protein results in increased abundance of the compound] (PMID 11297530)
- CAT protein inhibits the reaction [[[SOD2 protein results in increased abundance of the compound] results in increased phosphorylation of and results in increased activity of [MAPK3 protein co-treated with MAPK1 protein]] which affects the expression of MMP1] (PMID 11297530)
- CAT protein inhibits the reaction [[SOD2 protein results in increased abundance of the compound] which results in increased phosphorylation of and results in increased activity of MAPK1 protein] (PMID 11297530)
- CAT protein inhibits the reaction [[SOD2 protein results in increased abundance of the compound] which results in increased phosphorylation of and results in increased activity of MAPK3 protein] (PMID 11297530)
- CAT protein inhibits the reaction [SOD2 protein results in increased chemical synthesis of the compound] (PMID 16910777)
- CAT protein inhibits the reaction [[SOD2 protein results in increased chemical synthesis of the compound] results in decreased susceptibility to [TNF protein co-treated with Cycloheximide]] (PMID 16910777)
- CAT protein inhibits the reaction [[SOD2 protein results in increased chemical synthesis of the compound] which results in increased expression of MMP10 mRNA] (PMID 12538496)
- CAT protein inhibits the reaction [[SOD2 protein results in increased chemical synthesis of the compound] which results in increased expression of MMP11 mRNA] (PMID 12538496)
- CAT protein inhibits the reaction [[SOD2 protein results in increased chemical synthesis of the compound] which results in increased expression of MMP12 mRNA] (PMID 12538496)
- CAT protein inhibits the reaction [[SOD2 protein results in increased chemical synthesis of the compound] which results in increased expression of MMP13 mRNA] (PMID 12538496)
- CAT protein inhibits the reaction [[SOD2 protein results in increased chemical synthesis of the compound] which results in increased expression of MMP1 mRNA] (PMID 12538496)
- CAT protein inhibits the reaction [[SOD2 protein results in increased chemical synthesis of the compound] which results in increased expression of MMP2 mRNA] (PMID 12538496)
- CAT protein inhibits the reaction [[SOD2 protein results in increased chemical synthesis of the compound] which results in increased expression of MMP3 mRNA] (PMID 12538496)
- CAT protein inhibits the reaction [[SOD2 protein results in increased chemical synthesis of the compound] which results in increased expression of MMP7 mRNA] (PMID 12538496)
- CAT protein inhibits the reaction [[SOD2 protein results in increased chemical synthesis of the compound] which results in increased expression of MMP9 mRNA] (PMID 12538496)
- CAT protein inhibits the reaction [TYR protein results in increased abundance of the compound] (PMID 15885091)
- CAT protein results in decreased abundance of the compound (PMID 9825118)
- [CAT protein results in decreased abundance of the compound] which results in decreased expression of MMP9 (PMID 18930813)
- [CAT protein results in decreased abundance of the compound] which results in decreased expression of VEGFA (PMID 18930813)
- CAT protein results in decreased activity of the compound (PMID 9184692)
- CAT protein results in decreased chemical synthesis of the compound (PMID 11390188)
- CAT protein results in increased metabolism of and results in decreased activity of the compound (PMID 23733920)
- [SOD2 protein results in increased chemical synthesis of the compound] promotes the reaction [Amitrole results in decreased activity of CAT protein] (PMID 16910777)
- KRAS protein mutant form inhibits the reaction [the compound affects the localization of CYCS protein] (PMID 22269385)
- [CYP3A4 protein mutant form co-treated with the compound] results in increased metabolism of 7-benzyloxyquinoline (PMID 16987939)
- DAO protein results in increased chemical synthesis of the compound (PMID 28451739)
- the compound affects the reaction [[Penicillamine co-treated with Copper Sulfate] results in increased activity of FAS protein] (PMID 12175101)
- the compound promotes the reaction [FOXO1 protein binds to SIRT1 protein] (PMID 15788402)
- the compound results in increased localization of [FOXO1 protein binds to SIRT1 protein] (PMID 15788402)
- INS protein inhibits the reaction [the compound results in increased localization of FOXO1 protein] (PMID 15788402)
- Niacinamide inhibits the reaction [the compound results in increased localization of FOXO1 protein] (PMID 15788402)
- [Resveratrol co-treated with the compound] results in increased localization of FOXO1 protein (PMID 15788402)
- [the compound results in increased activity of RALA protein] which results in increased phosphorylation of and results in increased activity of and affects the localization of FOXO4 protein (PMID 15538382)
- the compound results in increased phosphorylation of and results in increased activity of and affects the localization of FOXO4 protein (PMID 15538382)
- MAPK10 protein affects the susceptibility to [the compound results in increased phosphorylation of FOXO4 protein] (PMID 15538382)
- MAPK8 protein affects the susceptibility to [the compound results in increased phosphorylation of and results in increased activity of FOXO4 protein] (PMID 15538382)
- GGT2P protein affects the reaction [KRAS protein mutant form results in decreased susceptibility to the compound] (PMID 22269385)
- [KRAS protein results in increased activity of GGT2P protein] which results in decreased susceptibility to the compound (PMID 22269385)
- GPX1 protein results in decreased abundance of the compound (PMID 16008523)
- GPX1 protein results in increased metabolism of the compound (PMID 11861405, 21355852)
- [GPX1 protein results in increased metabolism of the compound] which results in increased chemical synthesis of Water (PMID 11861405)
- GPX1 protein results in increased reduction of the compound (PMID 15184668)
- GSR protein results in increased metabolism of the compound (PMID 21355852)
- GSTP1 protein results in decreased abundance of the compound (PMID 15231573)
- TARDBP affects the reaction [the compound results in increased expression of HDAC6 protein] (PMID 30320895)
- HMOX1 protein affects the reaction [[Melatonin co-treated with Resveratrol] results in decreased susceptibility to the compound] (PMID 21073519)
- KRAS protein mutant form inhibits the reaction [the compound results in increased expression of HSPA5 protein] (PMID 22269385)
- IFNG protein results in increased abundance of the compound (PMID 7534305)
- Lipopolysaccharides promotes the reaction [IFNG protein results in increased abundance of the compound] (PMID 7534305)
- KRAS protein mutant form inhibits the reaction [the compound results in increased chemical synthesis of Reactive Oxygen Species] (PMID 22269385)
- [KRAS protein mutant form results in decreased chemical synthesis of Reactive Oxygen Species] which results in decreased susceptibility to the compound (PMID 22269385)
- KRAS protein mutant form results in decreased susceptibility to the compound (PMID 22269385)
- [1,2-linoleoylphosphatidylcholine co-treated with S-Adenosylmethionine] inhibits the reaction [LEP protein results in increased abundance of the compound] (PMID 16996477)
- LEP protein results in increased abundance of the compound (PMID 16996477)
- [LPO protein co-treated with the compound] results in increased metabolism of Estrogens (PMID 23762435)
- [[LPO protein co-treated with the compound] results in increased metabolism of Estrogens] which results in increased chemical synthesis of quinone methide metabolite (PMID 23762435)
- [LTF protein binds to Copper] which results in increased chemical synthesis of the compound (PMID 17919719)
- [LTF protein binds to Manganese] which results in increased chemical synthesis of the compound (PMID 17919719)
- [LTF protein binds to Zinc] which results in increased chemical synthesis of the compound (PMID 17919719)
- [[SOD2 protein results in increased abundance of the compound] results in increased phosphorylation of and results in increased activity of [MAPK3 protein co-treated with MAPK1 protein]] which affects the expression of MMP1 (PMID 11297530)
- [SOD2 protein results in increased abundance of the compound] which results in increased phosphorylation of and results in increased activity of MAPK1 protein (PMID 11297530)
- [SOD2 protein results in increased abundance of the compound] which results in increased phosphorylation of and results in increased activity of MAPK3 protein (PMID 11297530)
- Acetylcysteine inhibits the reaction [[MB protein co-treated with the compound] results in increased oxidation of Uric Acid] (PMID 3199797)
- Cysteine inhibits the reaction [[MB protein co-treated with the compound] results in increased oxidation of Arachidonic Acid] (PMID 3199797)
- Glutathione inhibits the reaction [[MB protein co-treated with the compound] results in increased oxidation of Arachidonic Acid] (PMID 3199797)
- Glutathione inhibits the reaction [[MB protein co-treated with the compound] results in increased oxidation of Uric Acid] (PMID 3199797)
- [MB protein co-treated with the compound] results in increased oxidation of Arachidonic Acid (PMID 3199797)
- [MB protein co-treated with the compound] results in increased oxidation of Dimethyl Sulfoxide (PMID 3199797)
- [[MB protein co-treated with the compound] results in increased oxidation of Dimethyl Sulfoxide] which results in increased chemical synthesis of Formaldehyde (PMID 3199797)

Compound: Hydrogen Peroxide (MeSH D006861)
